Reaction: CMP + Inner core oligosaccharide lipid A (E coli) = CMP-3-deoxy-D-manno-octulosonate + phospho-heptosyl-phospho-heptosyl-heptosyl-Kdo2-lipidA
Not balanced or not checked.

The same reaction in each source database:
- BiGG: CMP C9H12N3O8P + H+ + Inner core oligosaccharide lipid A (E coli) = CMP-3-deoxy-D-manno-octulosonate + Phospho-heptosyl-phospho-heptosyl-heptosyl-kdo2-lipidA

Names: MOAT3C 2

Source identifiers: BiGG MOAT3C_2
MetaNetX MNXR159706
